Reaction: L-proline [side 1] + L-glutamine [side 2] = L-proline [side 2] + L-glutamine [side 1]
Mass and charge balanced. Transport between compartments.
Compounds:
- L-proline (MNXM114; chebi:60039), C5H9NO2, charge 0, SMILES O=C([O-])[C@@H]1CCC[NH2+]1
- L-glutamine (MNXM37; chebi:58359), C5H10N2O3, charge 0, SMILES NC(=O)CC[C@H]([NH3+])C(=O)[O-]

The same reaction in each source database:
- BiGG: L-Glutamine [cytosol] + L-Proline [extracellular] = L-Proline [cytosol] + L-Glutamine [extracellular]
- VMH: L-glutamine [extracellular] + L-proline [cytosol] => L-glutamine [cytosol] + L-proline [extracellular]

Names: Amino Acid-Polyamine-Organocation (APC)
EC numbers: 2.A.3.8.1
Source identifiers: BiGG r1579, VMH r1579
MetaNetX MNXR105534
